# gliding motility-associated transport system permease protein
KEGG ortholog K25151
Symbol: gldF

Functional classification:
* KEGG Orthology (KO) > Brite Hierarchies > Protein families: signaling and cellular processes > Transporters
* Transporters > ABC transporters, prokaryotic type > ABC-2 type and other transporters > Gliding motility-associated transporter

Genes in model organisms:
* Pseudomonas aeruginosa PAO1: PA3671, PA4038
* Synechocystis sp. PCC 6803: slr0347

Cross-references:
* COG: COG1277
* TC: 3.A.1.132

References:
* Agarwal S et al. Cloning and characterization of the Flavobacterium johnsoniae (Cytophaga johnsonae) gliding motility gene, gldA. Proc Natl Acad Sci U S A 94:12139-44 (1997) PMID:9342376
